Possible Homo sapiens genes, matched automatically to the figure's text: SLC22A11, AQP1, CUBN, ATP6V0A1, FANCA, FANCI, FANCD2, ATP6V1E2, BRCA2, REV1, CALM1, MYL6, CAT, ITPR2, GPAT2, LPIN2, LPA

Caption: Relevant pathways for desert adaptation in mammalsA: Water reabsorption and fluid balance regulation mediated by renal tubules. B: Blood pressure regulation mediated by smooth muscle contraction and dilation of blood vessels. C: DNA repair mediated by the Fanconi anemia pathway. D: Synthesis of triglycerides
Paper: Genomic insights into the convergent evolution of desert adaptation in camels and antelopes. Jiong Zhou, et al. Zool Res. 2025 Jul 18;46(4). PMC12464377, F6
Pathway figure: Relevant pathways for desert adaptation in mammalsA: Water reabsorption and fluid balance regulation mediated by renal tubules
